MNXR152683: 3 Octaprenyl 4 hydroxybenzoate mitochondrial transport

Reaction: 4-hydroxy-3-(all-trans-decaprenyl)benzoate (MNXM733937) [side 1] = 4-hydroxy-3-(all-trans-decaprenyl)benzoate (MNXM733937) [side 2]
Mass and charge balanced. Transport between compartments.

The same reaction in each source database:
- BiGG 3OPHB_5tm (3 Octaprenyl 4 hydroxybenzoate mitochondrial transport): 3 Hexaprenyl 4 hydroxybenzoate C37H53O3 [mitochondrion] = 3 Hexaprenyl 4 hydroxybenzoate C37H53O3 [cytosol]
